Tuning the depth of quiescence for cancer therapy
Crack the state of silence: Tune the depth of cellular quiescence for cancer therapy. Kotaro Fujimaki, et al. Mol Cell Oncol. 2018;5(1):e1403531. PMC5791855, Figure 1

Tuning the depth of quiescence for cancer therapy. (A) Quiescence depth is controlled by the activation threshold of Rb-E2f bistable switch, which can be modulated by other cellular activities such as metabolic and stress responses. Examples of coarse and fine tuners of quiescence depth identified in the Rb-E2f pathway are shown in bold and regular fonts, respectively, to the right of the green and red arrows in the bottom graph. Myc, proto-oncogene c-Myc; Ccnd1, cyclin D1; Ccne1, cyclin E1; Cdk4,6, cyclin-dependent kinases 4 and 6; Cdk2, cyclin-dependent kinase 2; p21, cyclin dependent kinase inhibitor 1A; Rb, retinoblastoma protein family, including Rb1, Rbl1/p107, and Rbl2/p130; E2f, activator E2f transcription factors, including E2f1, E2f2, and E2f3a. E2f-OFF and E2f-ON, the OFF and ON states of the Rb-E2f bistable switch, respectively. (B) Dormant cancer cells, due to pro-proliferative mutations, presumably feature a shallower and less stable quiescent state than healthy cells, and thus will be awoken first and exposed to chemotherapy when quiescence depth is reduced.

Automatic matches of the figure's words to Homo sapiens gene names (unchecked): CCND1, MYC, CDK6, CDK4, CCNE1, CDK2, RB1
